A drug

[Properties]
* Component: D-Mannitol, D-Sorbitol

[Efficacy]
* Diuretic, Hypotensive (intracranial)

The drug described above: D-Mannitol and D-sorbitol
KEGG drug D04271
Also called: Mannitol S (TN)

[Classification]
* Therapeutic category of drugs in Japan > 3  Agents affecting metabolism > 32  Nutrients, tonics > 323  Saccharide preparations > 3239  Others

[Comment]
* Therapeutic category: 3239
* Product: D04271<JP/US>

[Cross-references]
* PubChem: 17398043
